DGAT2L7P (Homo sapiens): relations recorded in Comparative Toxicogenomics Database

DGAT2L7P is affected by S-(1,2-dichlorovinyl)-L-cysteine [PMID 35811015]; aristolochic acid A [PMID 33212167]; lipopolysaccharide [PMID 35811015]; urethane [PMID 28818685].